Reaction: S-adenosyl-L-homocysteine + H(+) + 3-carboxy-3-dimethylammonio-propyl-L-his = S-adenosyl-L-methionine + 2-3-CARBOXY-3-METHYLAMMONIOPROPYL-L-
Mass and charge balanced.
Compounds:
- S-adenosyl-L-homocysteine (MNXM1102167; chebi:57856), C14H20N6O5S, charge 0, SMILES NC1=NC=NC2=C1N=CN2[C@@H]1O[C@H](CSCC[C@H]([NH3+])C(=O)[O-])[C@@H](O)[C@H]1O
- H(+) (MNXM1; mnx:PROTON), H, charge 1, SMILES [H+]
- 3-carboxy-3-dimethylammonio-propyl-L-his (MNXM728669; seedM:cpd22059), C12H19N4O3*2, charge 1, SMILES [*][NH2+][C@@H](CC1=CNC(CC[C@@H](C(=O)[O-])[NH+](C)C)=N1)C([*])=O
- S-adenosyl-L-methionine (MNXM1363767; chebi:59789), C15H23N6O5S, charge 1, SMILES C[S+](CC[C@H]([NH3+])C(=O)[O-])C[C@H]1O[C@@H](N2C=NC3=C2N=CN=C3N)[C@H](O)[C@@H]1O
- 2-3-CARBOXY-3-METHYLAMMONIOPROPYL-L- (MNXM728671; seedM:cpd21849), C11H17N4O3*2, charge 1, SMILES [*][NH2+][C@@H](CC1=CNC(CC[C@H]([NH2+]C)C(=O)[O-])=N1)C([*])=O

The same reaction in each source database:
- ModelSEED: S-Adenosyl-L-methionine + 2-3-CARBOXY-3-METHYLAMMONIOPROPYL-L- = S-Adenosyl-homocysteine + H+ + 3-carboxy-3-dimethylammonio-propyl-L-his

Names: RXN-11374.c; diphthine synthase
EC numbers: 2.1.1.98 (diphthine synthase)
Source identifiers: ModelSEED rxn21739
MetaNetX MNXR176006
